ModelSEED biochemistry: EC 1.10.2

23 reactions.

L-Ascorbate:ferricytochrome-b5 oxidoreductase (rxn06324): L-Ascorbate + Ferricytochrome b5 <=> Ascorbate radical + Ferrocytochrome b5. EC 1.10.2.1; KEGG R03147; not balanced as written (CPDFORMERROR)
L-ascorbate-cytochrome-b5 reductase (rxn16998): L-Ascorbate + FERRICYTOCHROME-B5 <=> 2 H+ + Ascorbate radical + FERROCYTOCHROME-B5. EC 1.10.2.1; MetaCyc 1.10.2.1-RXN; also called L-ascorbate:ferricytochrome-b5 oxidoreductase; ascorbate-cytochrome b5 reductase
Ubiquinol:ferricytochrome-c oxidoreductase (rxn06106): 2 Cytochrome c3+ + QH2 <=> 2 Cytochrome c2+ + Q. EC 1.10.2.2; KEGG R02161; also called Ubiquinol-Cytochrome C Reductase
cytochrome-c reductase (menaquinol 7: 3 protons) (rxn10044): H+ [inside] + 2 Cytochrome c3+ [inside] + mql7 [inside] <=> 3 H+ [outside] + 2 Cytochrome c2+ [inside] + Menaquinone 7 [inside]. EC 1.10.2.2; not balanced as written (MI:C:25/H:44|CI:2)
ubiquinol---cytochrome-c reductase (rxn12750): 2 Cytochrome c3+ + Ubiquinol-8 <=> 2 Cytochrome c2+ + Ubiquinone-8. EC 1.10.2.2
cytochrome-c reductase (ubiquinol8: 4 protons translocated) (rxn13689): 4 H+ [inside] + 2 Cytochrome c3+ [inside] + Ubiquinol-8 [inside] <=> 4 H+ [outside] + 2 Cytochrome c2+ [inside] + Ubiquinone-8 [inside]. EC 1.10.2.2
ubiquinol-cytochrome c oxidoreductase (rxn16999): 2 Cytochromes-C-Oxidized + Ubiquinols <=> 2 H+ + 2 Cytochromes-C-Reduced + Ubiquinones. EC 1.10.2.2; MetaCyc 1.10.2.2-RXN, RXN-18584; also called CoQH2-cytochrome c oxidoreductase; QH2:cytochrome c oxidoreductase; coenzyme Q-cytochrome c reductase; coenzyme QH2-cytochrome c reductase
ubiquinol-cytochrome c oxidoreductase (rxn17000): 2 Cytochromes-C-Oxidized + Ubiquinols <=> 2 H+ + 2 Cytochromes-C-Reduced + Ubiquinones. EC 1.10.2.2; MetaCyc 1.10.2.2-RXN, RXN-18584; also called CoQH2-cytochrome c oxidoreductase; QH2:cytochrome c oxidoreductase; coenzyme Q-cytochrome c reductase; coenzyme QH2-cytochrome c reductase; obsolete duplicate of rxn16999, rxn27461, rxn37876, rxn37878
1.10.2.2-RXN.d (rxn27461): 2 Cytochromes-C-Oxidized + Ubiquinols <=> 2 H+ + 2 Cytochromes-C-Reduced + Ubiquinones. EC 1.10.2.2; MetaCyc 1.10.2.2-RXN, RXN-18584; also called CoQH2-cytochrome c oxidoreductase; QH2:cytochrome c oxidoreductase; coenzyme Q-cytochrome c reductase; coenzyme QH2-cytochrome c reductase; obsolete duplicate of rxn16999, rxn17000, rxn37876, rxn37878
Ubiquinol-Cytochrome C Reductase (rxn33883): 2 Cytochrome c3+ + QH2 <=> 2 Cytochrome c2+ + Q. EC 1.10.2.2; KEGG R02161; also called Ubiquinol:ferricytochrome-c oxidoreductase; obsolete duplicate of rxn06106, rxn33890
Ubiquinol-Cytochrome C Reductase (rxn33890): 2 Cytochrome c3+ + QH2 <=> 2 Cytochrome c2+ + Q. EC 1.10.2.2; KEGG R02161; also called Ubiquinol:ferricytochrome-c oxidoreductase; obsolete duplicate of rxn06106, rxn33883
ubiquinol-cytochrome c2 reductase (rxn37579): ubiquinol(9) + 2 Cytochromes-C-Oxidized <=> 2 H+ + Ubiquinone-9 + 2 Cytochromes-C-Reduced. EC 1.10.2.2; also called CoQH2-cytochrome c oxidoreductase; Cytochrome bc1 complex; QH2:cytochrome c oxidoreductase; coenzyme Q-cytochrome c reductase
ubiquinol-cytochrome c2 reductase (rxn37580): 2 Cytochromes-C-Oxidized + ubiquinol(8) <=> 2 H+ + Ubiquinone-8 + 2 Cytochromes-C-Reduced. EC 1.10.2.2; also called CoQH2-cytochrome c oxidoreductase; Cytochrome bc1 complex; QH2:cytochrome c oxidoreductase; coenzyme Q-cytochrome c reductase
ubiquinol-cytochrome c2 reductase (rxn37581): ubiquinol(9) + 2 Cytochromes-C-Oxidized <=> 2 H+ + Ubiquinone-9 + 2 Cytochromes-C-Reduced. EC 1.10.2.2; also called CoQH2-cytochrome c oxidoreductase; Cytochrome bc1 complex; QH2:cytochrome c oxidoreductase; coenzyme Q-cytochrome c reductase; obsolete duplicate of rxn37579
ubiquinol-cytochrome c2 reductase (rxn37582): 2 Cytochromes-C-Oxidized + ubiquinol(8) <=> 2 H+ + Ubiquinone-8 + 2 Cytochromes-C-Reduced. EC 1.10.2.2; also called CoQH2-cytochrome c oxidoreductase; Cytochrome bc1 complex; QH2:cytochrome c oxidoreductase; coenzyme Q-cytochrome c reductase; obsolete duplicate of rxn37580
Cytochrome bc1 complex (rxn37650): Ubiquinol-8 + 2 Cytochromes-C-Oxidized <=> 2 H+ + Ubiquinone-8 + 2 Cytochromes-C-Reduced. EC 1.10.2.2; also called CoQH2-cytochrome c oxidoreductase; QH2:cytochrome c oxidoreductase; coenzyme Q-cytochrome c reductase; coenzyme QH2-cytochrome c reductase
1.10.2.2-RXN.d.maizeexp.CPD-9956_Cytochromes-C-Oxidized_Cytochromes-C-Reduced_UBIQUINONE-8 (rxn37875): Ubiquinol-8 + 2 Cytochromes-C-Oxidized <=> 2 H+ + Ubiquinone-8 + 2 Cytochromes-C-Reduced. EC 1.10.2.2; also called CoQH2-cytochrome c oxidoreductase; Cytochrome bc1 complex; QH2:cytochrome c oxidoreductase; coenzyme Q-cytochrome c reductase; obsolete duplicate of rxn37650, rxn37877, rxn37879, rxn38836
1.10.2.2-RXN.e (rxn37876): 2 Cytochromes-C-Oxidized + Ubiquinols <=> 2 H+ + 2 Cytochromes-C-Reduced + Ubiquinones. EC 1.10.2.2; MetaCyc 1.10.2.2-RXN, RXN-18584; also called CoQH2-cytochrome c oxidoreductase; QH2:cytochrome c oxidoreductase; coenzyme Q-cytochrome c reductase; coenzyme QH2-cytochrome c reductase; obsolete duplicate of rxn16999, rxn17000, rxn27461, rxn37878
1.10.2.2-RXN.e.maizeexp.CPD-9956_Cytochromes-C-Oxidized_Cytochromes-C-Reduced_UBIQUINONE-8 (rxn37877): Ubiquinol-8 + 2 Cytochromes-C-Oxidized <=> 2 H+ + Ubiquinone-8 + 2 Cytochromes-C-Reduced. EC 1.10.2.2; also called CoQH2-cytochrome c oxidoreductase; Cytochrome bc1 complex; QH2:cytochrome c oxidoreductase; coenzyme Q-cytochrome c reductase; obsolete duplicate of rxn37650, rxn37875, rxn37879, rxn38836
1.10.2.2-RXN.n (rxn37878): 2 Cytochromes-C-Oxidized + Ubiquinols <=> 2 H+ + 2 Cytochromes-C-Reduced + Ubiquinones. EC 1.10.2.2; MetaCyc 1.10.2.2-RXN, RXN-18584; also called CoQH2-cytochrome c oxidoreductase; QH2:cytochrome c oxidoreductase; coenzyme Q-cytochrome c reductase; coenzyme QH2-cytochrome c reductase; obsolete duplicate of rxn16999, rxn17000, rxn27461, rxn37876
1.10.2.2-RXN.n.maizeexp.CPD-9956_Cytochromes-C-Oxidized_Cytochromes-C-Reduced_UBIQUINONE-8 (rxn37879): Ubiquinol-8 + 2 Cytochromes-C-Oxidized <=> 2 H+ + Ubiquinone-8 + 2 Cytochromes-C-Reduced. EC 1.10.2.2; also called CoQH2-cytochrome c oxidoreductase; Cytochrome bc1 complex; QH2:cytochrome c oxidoreductase; coenzyme Q-cytochrome c reductase; obsolete duplicate of rxn37650, rxn37875, rxn37877, rxn38836
ubiquinol-cytochrome c oxidoreductase (rxn38836): Ubiquinol-8 + 2 Cytochromes-C-Oxidized <=> 2 H+ + Ubiquinone-8 + 2 Cytochromes-C-Reduced. EC 1.10.2.2; also called CoQH2-cytochrome c oxidoreductase; Cytochrome bc1 complex; QH2:cytochrome c oxidoreductase; coenzyme Q-cytochrome c reductase; obsolete duplicate of rxn37650, rxn37875, rxn37877, rxn37879
Ubiquinol:ferricytochrome-c oxidoreductase (rxn48569): 2 Cytochrome c3+ + Ubiquinol-6 <=> 2 H+ + 2 Cytochrome c2+ + Q. EC 1.10.2.2; KEGG R02161; also called Ubiquinol-Cytochrome C Reductase; not balanced as written (MI:C:-20/H:-30|CI:2)